A drug group

Class:
  Antineoplastic
  DG01918  Tyrosine kinase inhibitor

Name of this drug group: Defactinib
KEGG drug group DG01827

Members:
  D10618  Defactinib (USAN/INN)
  D10619  Defactinib hydrochloride (USAN)
